N-acetylgalactosaminitol
Homo sapiens, Comparative Toxicogenomics Database, MeSH C011631

Effects on cell and tissue processes:
- [sodium arsenite affects carbohydrate metabolic process] which results in increased abundance of N-acetylgalactosaminitol, in Hep G2 Cells (PMID 38734222)
